One subsystem of iSynCJ816, a genome-scale metabolic model of Synechocystis sp. PCC 6803: 25 reactions and 7 genes.
The model file names no subsystems; reactions are grouped by the subsystem or pathway that their identifiers have in BiGG, VMH, KEGG or MetaCyc, so a group may be only a fragment of its pathway.

1. Glycerol 3 phosphate dehydrogenase  NAD, EC 1.1.1.8, 1.1.1.94
   Dihydroxyacetone phosphate + H+ + Nicotinamide adenine dinucleotide - reduced ⇌ Glycerol 3-phosphate + Nicotinamide adenine dinucleotide  (cytosol)
   Genes: SGL_RS04330

2. Phosphatidylglycerol synthase (n-C16:0), EC 2.7.8.5
   CDP-1,2-dihexadecanoylglycerol + Glycerol 3-phosphate → CMP C9H12N3O8P + H+ + Phosphatidylglycerophosphate (dihexadecanoyl, n-C16:0)  (cytosol)
   Genes: pgsA [SGL_RS11680]

3. Phosphatidylglycerol phosphate phosphatase (n-C16:0), EC 3.1.3.27
   H2O + Phosphatidylglycerophosphate (dihexadecanoyl, n-C16:0) → Phosphatidylglycerol (dihexadecanoyl, n-C16:0) + Phosphate  (cytosol)

4. Phosphatidylglycerol synthase (n-C16:1), EC 2.7.8.5
   CDP-1,2-dihexadec-9-enoylglycerol + Glycerol 3-phosphate → CMP C9H12N3O8P + H+ + Phosphatidylglycerophosphate (dihexadec-9-enoyl, n-C16:1)  (cytosol)
   Genes: pgsA [SGL_RS11680]

5. Phosphatidylglycerol phosphate phosphatase (n-C16:1), EC 3.1.3.27
   H2O + Phosphatidylglycerophosphate (dihexadec-9-enoyl, n-C16:1) → Phosphatidylglycerol (dihexadec-9-enoyl, n-C16:1) + Phosphate  (cytosol)

6. Phosphatidylglycerol synthase (n-C18:0), EC 2.7.8.5
   CDP-1,2-dioctadecanoylglycerol + Glycerol 3-phosphate → CMP C9H12N3O8P + H+ + Phosphatidylglycerophosphate (dioctadecanoyl, n-C18:0)  (cytosol)
   Genes: pgsA [SGL_RS11680]

7. Phosphatidylglycerol phosphate phosphatase (n-C18:0), EC 3.1.3.27
   H2O + Phosphatidylglycerophosphate (dioctadecanoyl, n-C18:0) → Phosphatidylglycerol (dioctadecanoyl, n-C18:0) + Phosphate  (cytosol)

8. Phosphatidylglycerol synthase (n-C18:1), EC 2.7.8.5
   CDP-1,2-dioctadec-11-enoylglycerol + Glycerol 3-phosphate → CMP C9H12N3O8P + H+ + Phosphatidylglycerophosphate (dioctadec-11-enoyl, n-C18:1)  (cytosol)
   Genes: pgsA [SGL_RS11680]

9. Phosphatidylglycerol phosphate phosphatase (n-C18:1), EC 3.1.3.27
   H2O + Phosphatidylglycerophosphate (dioctadec-11-enoyl, n-C18:1) → Phosphatidylglycerol (dioctadec-11-enoyl, n-C18:1) + Phosphate  (cytosol)

10. Glycerol-3-phosphate acyltransferase (C18:1), EC 2.3.1.15
   Glycerol 3-phosphate + Cis-octadec-11-enoyl-[acyl-carrier protein] (n-C18:1) → 1-octadec-11-enoyl-sn-glycerol 3-phosphate + Acyl carrier protein  (cytosol)
   Genes: SGL_RS04070 or plsY [SGL_RS09225]

11. 1-octadec-7-enoyl-sn-glycerol 3-phosphate O-acyltransferase (n-C18:1), EC 2.3.1.51
   1-octadec-11-enoyl-sn-glycerol 3-phosphate + Cis-octadec-11-enoyl-[acyl-carrier protein] (n-C18:1) → Acyl carrier protein + 1,2-dioctadec-11-enoyl-sn-glycerol 3-phosphate  (cytosol)
   Genes: SGL_RS12400

12. Phosphatidate phosphatase (n-C18:1)
   H2O + 1,2-dioctadec-11-enoyl-sn-glycerol 3-phosphate → 1,2-Diacyl-sn-glycerol (dioctadec-11-enoyl, n-C18:1) + Phosphate  (cytosol)
   Genes: SGL_RS14980

13. CDP-diacylglycerol synthetase (n-C18:1), EC 2.7.7.41
   CTP C9H12N3O14P3 + H+ + 1,2-dioctadec-11-enoyl-sn-glycerol 3-phosphate → CDP-1,2-dioctadec-11-enoylglycerol + Diphosphate  (cytosol)
   Genes: SGL_RS07110

14. Glycerol-3-phosphate acyltransferase (C18:0), EC 2.3.1.15
   Glycerol 3-phosphate + Octadecanoyl-ACP (n-C18:0ACP) → 1-octadecanoyl-sn-glycerol 3-phosphate + Acyl carrier protein  (cytosol)
   Genes: SGL_RS04070 or plsY [SGL_RS09225]

15. 1-octadecanoyl-sn-glycerol 3-phosphate O-acyltransferase (n-C18:0), EC 2.3.1.51
   1-octadecanoyl-sn-glycerol 3-phosphate + Octadecanoyl-ACP (n-C18:0ACP) → Acyl carrier protein + 1,2-dioctadecanoyl-sn-glycerol 3-phosphate  (cytosol)
   Genes: SGL_RS12400

16. Phosphatidate phosphatase (n-C18:0)
   H2O + 1,2-dioctadecanoyl-sn-glycerol 3-phosphate → 1,2-Diacyl-sn-glycerol (dioctadecanoyl, n-C18:0) + Phosphate  (cytosol)
   Genes: SGL_RS14980

17. CDP-diacylglycerol synthetase (n-C18:0), EC 2.7.7.41
   CTP C9H12N3O14P3 + H+ + 1,2-dioctadecanoyl-sn-glycerol 3-phosphate → CDP-1,2-dioctadecanoylglycerol + Diphosphate  (cytosol)
   Genes: SGL_RS07110

18. Glycerol-3-phosphate acyltransferase (C16:0), EC 2.3.1.15
   Glycerol 3-phosphate + Palmitoyl-ACP (n-C16:0ACP) → 1-hexadecanoyl-sn-glycerol 3-phosphate + Acyl carrier protein  (cytosol)
   Genes: SGL_RS04070 or plsY [SGL_RS09225]

19. 1-hexadecanoyl-sn-glycerol 3-phosphate O-acyltransferase (n-C16:0), EC 2.3.1.51
   1-hexadecanoyl-sn-glycerol 3-phosphate + Palmitoyl-ACP (n-C16:0ACP) → Acyl carrier protein + 1,2-dihexadecanoyl-sn-glycerol 3-phosphate  (cytosol)
   Genes: SGL_RS12400

20. Phosphatidate phosphatase (n-C16:0), EC 3.1.3.4
   H2O + 1,2-dihexadecanoyl-sn-glycerol 3-phosphate → 1,2-Diacyl-sn-glycerol (dihexadecanoyl, n-C16:0) + Phosphate  (cytosol)
   Genes: SGL_RS14980

21. CDP-diacylglycerol synthetase (n-C16:0), EC 2.7.7.41
   CTP C9H12N3O14P3 + H+ + 1,2-dihexadecanoyl-sn-glycerol 3-phosphate → CDP-1,2-dihexadecanoylglycerol + Diphosphate  (cytosol)
   Genes: SGL_RS07110

22. Glycerol-3-phosphate acyltransferase (C16:1), EC 2.3.1.15
   Glycerol 3-phosphate + Cis-hexadec-9-enoyl-[acyl-carrier protein] (n-C16:1) → 1-hexadec-9-enoyl-sn-glycerol 3-phosphate + Acyl carrier protein  (cytosol)
   Genes: SGL_RS04070 or plsY [SGL_RS09225]

23. 1-hexadec-7-enoyl-sn-glycerol 3-phosphate O-acyltransferase (n-C16:1), EC 2.3.1.51
   1-hexadec-9-enoyl-sn-glycerol 3-phosphate + Cis-hexadec-9-enoyl-[acyl-carrier protein] (n-C16:1) → Acyl carrier protein + 1,2-dihexadec-9-enoyl-sn-glycerol 3-phosphate  (cytosol)
   Genes: SGL_RS12400

24. Phosphatidate phosphatase (n-C16:1)
   H2O + 1,2-dihexadec-9-enoyl-sn-glycerol 3-phosphate → 1,2-Diacyl-sn-glycerol (dihexadec-9-enoyl, n-C16:1) + Phosphate  (cytosol)
   Genes: SGL_RS14980

25. CDP-diacylglycerol synthetase (n-C16:1), EC 2.7.7.41
   CTP C9H12N3O14P3 + H+ + 1,2-dihexadec-9-enoyl-sn-glycerol 3-phosphate → CDP-1,2-dihexadec-9-enoylglycerol + Diphosphate  (cytosol)
   Genes: SGL_RS07110

Subsystem: Glycerophospholipid metabolism